Caption: Molecular mechanisms of regulating Keap1/Nrf2 signaling pathway by ginsenosides in treating cognitive impairment in the pathological model. (1) Rg1 and Rb1 directly reduce the content of ROS in the cytoplasm. (2) Rb1, Rg1, Re, PF11, compound K, Rh2, and Rd promote the expression of Nrf2. (3) Rb1 inhibits the expression of Rb1. (4) Re and Rb1 promote the expression of HO-1. (5) Rb1 and PF11 increase the content of GSH; Rb1 and PF11 increase the content of SOD. All ginsenosides downregulate the oxidative stress in cells and further decrease Aβ deposition and tau hyperphosphorylation.
Paper: Ginsenoside and Its Therapeutic Potential for Cognitive Impairment. Hui Feng, et al. Biomolecules. 2022 Sep;12(9):1310. PMC9496100, F5
Pathway figure: Ginsenoside and Its Therapeutic Potential for Cognitive Impairment
